Compound: 10-Deoxygeniposidic acid
KEGG compound C11672

[Properties]
  Formula: C16H22O9
  Exact mass: 358.1264
  Mol weight: 358.34

[Reactions]
  Loganate <=> 10-Deoxygeniposidic acid (R05898)
  10-Deoxygeniposidic acid <=> Geniposidic acid (R05899)

[Pathways]
  Monoterpenoid biosynthesis (map00902)
  Biosynthesis of secondary metabolites (map01110)

[Classification]
  Lipids > PR  Prenol lipids > PR01 Isoprenoids > PR0102 C10 isoprenoids (monoterpenes) > PR010207 Iridoid, 10-alkyliridoid and secoiridoid monoterpenoids
  Phytochemical compounds > Terpenoids > Monoterpenoids (C10) > Iridoids
  Glycosides > O-glycosides > Iridoid glycosides

[Cross-references]
  PubChem: 13837
  ChEBI: 695
  KNApSAcK: C00049601
  NIKKAJI: J471.970K
